A KEGG ortholog group

## Reactions catalysed
* sn-Glycerol 3-phosphate + Acyl-CoA <=> 1-Acyl-sn-glycerol 3-phosphate + CoA (R00851)
* Acyl-[acyl-carrier protein] + sn-Glycerol 3-phosphate <=> 1-Acyl-sn-glycerol 3-phosphate + Acyl-carrier protein (R09380)

## Pathways
* Glycerolipid metabolism (map00561)
* Glycerophospholipid metabolism (map00564)
* Metabolic pathways (map01100)
* Biosynthesis of secondary metabolites (map01110)

## Modules
* Triacylglycerol biosynthesis (M00089)

## Functional classification
* KEGG Orthology (KO) > Brite Hierarchies > Protein families: metabolism > Lipid biosynthesis proteins
* Enzymes > 2. Transferases > 2.3  Acyltransferases > 2.3.1  Transferring groups other than aminoacyl groups > 2.3.1.15  glycerol-3-phosphate 1-O-acyltransferase
* Lipid biosynthesis proteins > Phospholipid acyltransferase > GPAT

The ortholog described above: glycerol-3-phosphate O-acyltransferase 1/2
KEGG ortholog K00629
Symbol: GPAT1_2
EC: 2.3.1.15

## Genes in model organisms
* Homo sapiens (human): 128966744, GPAT2, GPAM
* Mus musculus (house mouse): Gpam, Gpat2
* Drosophila melanogaster (fruit fly): mino
* Caenorhabditis elegans (nematode): acl-6
* Rattus norvegicus (rat): Gpat2, Gpam
* Danio rerio (zebrafish): gpam, gpat2

## Cross-references
* GO: 0004366

## References
* Shin DH et al. Transcriptional regulation of p90 with sequence homology to Escherichia coli glycerol-3-phosphate acyltransferase. J Biol Chem 266:23834-9 (1991) PMID:1721057
* Gimeno RE and Cao J. Thematic review series: glycerolipids. Mammalian glycerol-3-phosphate acyltransferases: new genes for an old activity. J Lipid Res 49:2079-88 (2008) doi:10.1194/jlr.R800013-JLR200
* Wang S et al. Cloning and functional characterization of a novel mitochondrial N-ethylmaleimide-sensitive glycerol-3-phosphate acyltransferase (GPAT2). Arch Biochem Biophys 465:347-58 (2007) doi:10.1016/j.abb.2007.06.033
